Decrease, New cuticle secretion
Key event 2063, AOP-Wiki

Level of organisation: Organ
Upstream events: Weak, Procuticle protection
Downstream events: Increase, Incomplete ecdysis

Part of:
- Knickkopf leading to mortality (AOP 467, as key event)